Proposed transcription mechanism of transcriptional regulator YthA on L
Contribution of YthA, a PspC Family Transcriptional Regulator of Lactococcus lactis F44 Acid Tolerance and Nisin Yield: a Transcriptomic Approach. Hao Wu, et al. Appl Environ Microbiol. 2018 Mar 15;84(6):e02483-17. PMC5835750, F9

Proposed transcription mechanism of transcriptional regulator YthA on L. lactis F44. According to transcriptome analysis, YthA was presumed to regulate the amino acid transport and biosynthesis, ADI pathway, pyrimidine metabolism, exopolysaccharide synthesis, two-component systems, nisin immunity, and chaperones. Red spots represent more abundant genes >3.0-fold. Pink spots represent upregulated genes (between 1.5- and 3.0-fold). Green spots represent downregulated genes (>3.0-fold). Light green spots represent downregulated genes (between 1.5- and 3.0-fold).

Text mining of the figure suggests these Homo sapiens genes: UPP1, GRPEL1, HSPE1, HSPD1, MAP4K3
